Enzyme: yeast ribonuclease
EC 3.1.14.1
Class: Hydrolases > Acting on ester bonds > Exoribonucleases producing 3'-phosphomonoesters

Reaction:
- Exonucleolytic cleavage to nucleoside 3'-phosphates

Comment:
- Similar enzyme: RNase U4.

History:
- EC 3.1.14.1 created 1978

References:
- Otaka Y et al. Purification and properties of ribonuclease from yeast. J Biochem (Tokyo) 54:322-327 (1963)
